Candidate Homo sapiens genes, from OCR of the figure and alias matching: SGCB, PRKG1, NOS3

Caption: eNOS generates basal levels of NO, which activate sGC; this in turn leads to cGMP production and subsequent activation of cGMP-dependent PKG. Activated PKG causes vasorelaxation and inhibits pulmonary vascular smooth muscle cell proliferation which underlies the mechanisms of pulmonary vascular remodeling, and thereby preserves normal pulmonary tension. Decreased NO bioavailability leading to impaired PKG activity is a common feature of PH. FDA-approved drugs by activating sGC (Riociguat) or inhibiting PDE5-mediated cGMP degradation (Sildenafil, Tadalafil) have been shown effectiveness in improving the symptom of PH and promoting modest survival, demonstrating the fundamental role of this signaling pathway in maintaining pulmonary vascular homeostasis. cGMP, cyclic guanosine monophosphate; eNOS, endothelial nitric oxide synthase; GTP, guanosine triphosphate; NO, nitric oxide; PKG, protein kinase G; sGC, soluble guanylate cyclase.
Paper: MOLECULAR BASIS OF NITRATIVE STRESS IN THE PATHOGENESIS OF PULMONARY HYPERTENSION. Colin E. Evans, et al. Adv Exp Med Biol. ;967:33-45. PMC5743201, F1
Pathway figure: MOLECULAR BASIS OF NITRATIVE STRESS IN THE PATHOGENESIS OF PULMONARY HYPERTENSION
